kdm2aa (ZFIN:ZDB-GENE-061215-144)
Organism: Danio rerio
Type: Gene Ontology causal activity model

Annotated activities:
- kdm2aa acts causally upstream of or within sex determination [mutant phenotype: PMID 28806732]